Constitutive androstane receptor activation leading to hepatocellular adenomas and carcinomas in the mouse and the rat (part 2 of 2)
KE3: Preneoplastic foci (hepatocytes), Increase | Strong | When activation of CAR was prevented via testing in CAR knockout mice, foci of cellular alteration in the liver was prevented in an initiation-promotion model using the CAR activators cyproconazole and fluconazole (Tamura et al., 2015). Also, the incidence of adenomas and carcinomas was similarly decreased (Tamura et al., 2015). With phenobarbital treatment of C3H background mice, absence of the CAR receptor in CAR null mice blocked both the increase in eosinophilic foci and the increase in liver adenomas and carcinomas (Yamamoto et al., 2004). Thus, there is strong evidence for the essentiality of KE3 to the overall progression to liver tumors with CAR activators, and this essentiality is further confirmed by normal biology of the rodent liver (Goldsworthy and Fransson-Steen, 2002; Haschek and Rousseaux, 1998).
AO: Adenomas/carcinomas (hepatocellular), Increase | Strong | When activation of CAR was prevented via testing in CAR knockout mice, virtually all downstream key events were prevented (Huang et al., 2005; Peffer et al., 2007; Ross et al., 2010; Tamura et al., 2015; Tamura et al., 2013; Tojima et al., 2012; Wei et al., 2000; Yamamoto et al., 2004). In addition, testing in CAR knockout mice prevented the formation of liver tumors in initiation-promotion models or in studies where CAR activator alone was administered (Huang et al., 2005; Tamura et al., 2015; Wei et al., 2000; Yamamoto et al., 2004).

Weight of evidence:
Support for Biological Plausibility of KERs | Defining Question | High (Strong) | Moderate | Low (Weak)
| Is there a mechanistic relationship between KEup and KEdown consistent with established biological knowledge? | Extensive understanding of the KER based on previous documentation and broad acceptance. | KER is plausible based on analogy to accepted biological relationships, but scientific understanding is incomplete. | Empirical support for association between KEs, but the structural or functional relationship between them is not understood.
MIE => KE1 | Strong | Activation of the CAR receptor causes changes in expression of CAR-responsive genes such as Cyp2b10, Gadd45b, Cdc20, and Ki67, and overall genomic pathway changes associated with increased progression through the cell cycle (leading to later KE2) (Geter et al., 2014; Oshida et al., 2015a; Tojima et al., 2012). The KER is highly plausible, since specific CAR recognition elements for genes in these pathways have been identified previously (Stanley et al., 2006; Baes et al., 1994; Sueyoshi and Negishi, 2001), and absence of the CAR receptor in CAR-null animals blocks these KE1 gene changes.
KE1 => KE2 | Strong | The CAR-mediated changes in expression of pro-proliferative genes such as Gadd45b, Ki67 and Cdc20 have been demonstrated to occur with multiple CAR activators (Oshida et al., 2015a; Ozawa et al., 2011; Tojima et al., 2012). It is highly plausible that these gene expression changes then lead to increased cell proliferation signals in hepatocytes, as genes in the Gadd45 family are known to interact with cyclins, cyclin-dependent kinase inhibitors and p53 to alter progression through the cell cycle (Liebermann and Hoffman, 2008). For most CAR activators, the DNA labeling index as a marker of cell proliferation is maximal after 1-7 days of treatment, and then diminishes back to control levels by approximately 28 days. Although hepatocyte-labelling index values (% BrdU stained/total hepatocytes per high-powered field) return to control levels with sustained CAR activation, the number of proliferating cells in treated animals is still enhanced due to the increase in the total number of hepatocytes per animal (Lake, 2009; Cohen, 2010). In addition, cell proliferation within altered foci in initiation-promotion studies in mice or in F344 rats has been shown to be enhanced by CAR activator treatment at 20 to 76 weeks after initiation in a dose-responsive manner (Bursch et al., 2005; Klaunig, 1993; Kolaja et al., 1996b). The increased proliferation due to CAR activator treatment tends to occur to a greater extent within eosinophilic foci, and has been shown to be greater in tumor-prone strains of mice (C3H > B6C3F1) than in the comparatively tumor-resistant C57BL/6 strain of mice (Bursch et al., 2005; Pereira, 1993).
KE2 => KE3 | Strong | The increased cell replication rate in the liver due to CAR activation (i.e. via mitogenic signaling) is similar to other well-understood modes of action where an increase in cell proliferation leads to an eventual increase in pre-neoplastic foci, such as PPARalpha activating ligands or partial hepatectomy leading to regenerative proliferation of the liver. Similarly with AhR activating ligands, progressive liver damage and regenerative proliferation of hepatocytes leads to an increase in pre-neoplastic foci via clonal expansion of transformed hepatocytes (Becker et al., 2015; Cohen, 2010; Corton et al., 2014). In a normal liver, expansion of hepatocyte numbers via proliferation is in a constant balance with controlled cell death of damaged hepatocytes via apoptosis, to keep an appropriate critical mass of functional liver cells that can be maintained by the oxygen and nutrient supplies within the liver lobule (Goldsworthy and Fransson-Steen, 2002). In mice lacking the CAR receptor, including initiation-promotion assays, the upstream key events (e.g. CAR activation, gene expression changes, cell proliferation), the associative events (e.g. increased Cyp2b/Cyp3a activity, hepatocellular hypertrophy, increased liver weight) and the downstream events (e.g. pre-neoplastic foci) are all blocked, providing strong support for the biological plausibility of this Key Event Relationship (Huang et al., 2005; Tamura et al., 2015; Tamura et al., 2013; Yamamoto, Y. et al., 2004).
KE3 => AO: | Strong | The development of liver tumors in rodents, whether spontaneously or induced by a non-genotoxic carcinogen, has consistently included the development of altered foci as precursor step to hepatocellular adenomas and carcinomas (Goldsworthy and Fransson-Steen, 2002; Haschek and Rousseaux, 1998). These foci are considered pre-neoplastic lesions, and their ability to progress to form adenomas and/or carcinomas in rodents has been previously recognized. In the case of CAR activators, an increased incidence of pre-neoplastic foci has been consistently shown to precede tumor development, and there is a high biological plausibility for this Key Event Relationship (Elcombe et al., 2014; Goldsworthy and Fransson-Steen, 2002).

Quantitative considerations:
Empirical Support for KERs | Defining Question | High (Strong) | Moderate | Low (Weak)
| Does empirical evidence support that a change in KEup leads to an appropriate change in KEdown? Does KEup occur at lower doses, earlier time points, and higher in incidence than KEdown ? Inconsistencies? | Multiple studies showing dependent change in both events following exposure to a wide range of specific stressors. No or few critical data gaps or conflicting data. | Demonstrated dependent change in both events following exposure to a small number of stressors. Some inconsistencies with expected pattern that can be explained by various factors. | Limited or no studies reporting dependent change in both events following exposure to a specific stressor; and/or significant inconsistencies in empirical support across taxa and species
MIE => KE1: | Strong | Strong support for this linkage comes from in vivo and in vitro studies with model CAR activators, and via the absence of the same effects including specific gene expression changes in CAR knockout mice lacking the CAR receptor. In a study with TCPOBOP (a direct activator of mouse CAR), these CAR-dependent changes included Gadd45b (14-fold increase), Cdk1 (11-fold increase), Cdc20 (37-fold increase) and additional cytokines, and these genes were unaffected in CAR knockout mice (Tojima et al., 2012). Gene pathways (by Ingenuity Pathway Analysis, IPA) that were altered by phenobarbital in a dose-responsive manner in CD-1 mice included “Cell cycle of chromosomal replication” and “Cell cycle: G2/M DNA damage checkpoint regulation”; these were only significantly altered above a NOTEL of 15 mg/kg/day (Geter et al., 2014). Finally, Oshida et al. (2015a) have studied microarray data for a wide range of compounds in the NextBio database, including their own studies in WT and CAR null mice, and demonstrated that a CAR biomarker gene expression signature exists which is statistically significantly enriched for known CAR activators, and is non-significant for model compounds that produce liver effects via alternative mechanisms.
KE1 => KE2: | Strong | Strong support for this linkage comes from in vivo and in vitro studies with model CAR activators, and via the absence of the same effects including specific gene expression changes and cell proliferation changes (by BrdU, PCNA or Ki67 labeling index) in CAR knockout mice lacking the CAR receptor. In a study with TCPOBOP (a direct activator of mouse CAR) in mice, increases in gene expression of Cyp2b10 and Mdm2 were associated with increases in cell proliferation after 3 days or 30 weeks, and both effects were absent in CAR knockout mice (Huang et al., 2005; Wei et al., 2000). Certain compounds such as metofluthrin and pyrethrins have been shown to produce liver tumors in rats, but not mice, and these long-term effects are preceded by appropriate CAR-mediated gene changes and cell proliferation in the liver (Osimitz and Lake, 2009; Yamada et al., 2009).
KE2, => KE3: | Strong | The observed increase in numbers of preneoplastic foci, usually with eosinophilic staining properties, is observed with great regularity in mode of action work of CAR activating xenobiotics where histopathology at later times has been examined. This increase in foci (mixed or eosinophilic) after 2 years was observed at tumorigenic dose levels with metofluthrin in male rats (Deguchi et al., 2009), and at tumorigenic dose levels in mice treated with phenobarbital (Jones et al., 2009). With TCPOBOP in mice, multiple eosinophilic foci were reported to co-occur along with an increased incidence of eosinophilic adenomas and carcinomas after 60 weeks of treatment (Diwan et al., 1992). With well-studied CAR activators such as phenobarbital, TCPOBOP, pyrethrins, cyproconazole and metofluthrin, increased cell proliferation has been detected at similar dose levels where increased altered foci are seen (Geter et al., 2014; Huang et al., 2005; Kolaja et al., 1996a; Kolaja et al., 1996b; Osimitz and Lake, 2009; Peffer et al., 2007; Tamura et al., 2015; Yamada et al., 2009). In addition, studies in WT and CAR null mice have shown that in the absence of CAR receptor, neither cell proliferation (KE2) nor the development of increased altered foci (KE3) and liver tumors (AO) occurs (Huang et al., 2005; Tamura et al., 2015; Tamura et al., 2013; Yamamoto, Y. et al., 2004). Therefore, there is strong support for the linkage of this earlier key event with CAR activators leading to an increase in pre-neoplastic foci.
KE3 => AO: | Strong | There is a strong empirical data demonstrating that this sequence of events occurs with CAR activators. An increase in numbers of preneoplastic foci, usually with eosinophilic staining properties, is observed with great regularity in mode of action work of CAR activating xenobiotics where histopathology at later times has been examined (Elcombe et al., 2014). This increase in foci (mixed or eosinophilic) after 2 years was observed at tumorigenic dose levels with metofluthrin in male rats (Deguchi et al., 2009), and at tumorigenic dose levels in mice treated with phenobarbital (Jones et al., 2009). With TCPOBOP in mice, multiple eosinophilic foci were reported to co-occur along with an increased incidence of eosinophilic adenomas and carcinomas after 60 weeks of treatment (Diwan et al., 1992).
There is a rich dataset that demonstrates the quantitative relationships between exposure and the key events and/or associative events in this AOP. These quantitative comparisons are summarized in Tables 2-5 for the example molecules phenobarbital, TCPOBOP and metofluthrin, and are described in the accompanying text and footnotes.
The Guidance for describing AOPs in the AOPwiki emphasizes that the AOP and its KERs should be evaluated with empirical data that is available in a Table format that shows: 1) Dose-response; 2) Temporality; and 3) Incidence/strength of response. Because the AOP for rodent liver tumors includes early key events (Immediate and for several days), intermediate key events (days to months) and long-term key events/AO (pre-neoplastic foci and tumors after 18-24 months), obtaining one complete set of data for one molecule at consistent dose levels in a defined sex, strain and species is highly unlikely. However, a very detailed dose-response relationship of early key events for phenobarbital, which produces tumors in male CD-1 mice, has been published by Geter et al. (2014). Therefore, Table 2 assesses phenobarbital in the manner requested by the AOPwiki Guidance, after incorporating data from other longer-term studies that provide suitable dose-response data for additional key events or associative events. The reader is referred to the original paper by Geter et al. (2014), which has calculated Benchmark Dose (BMD) values and 95% lower confidence limit (BMDL) values for a number of measured early endpoints for both male and female CD-1 mice treated with phenobarbital, which may be suitable for risk assessment applications. In addition, Table 3 provides dose-response and time concordance data for the key events and associative events following phenobarbital treatment in a different strain of mice (C57BL/10J), and this data set includes published data showing the long-term effects of increased altered foci (KE3) and increased liver adenomas and carcinomas (AO) (Jones et al., 2009).
Examining the dose-response and temporal concordance data in Table 2, the empirical data on dose-response and temporality is Moderate or Strong for each Key Event Relationship. For most early events, an increased response was seen with increasing dose, and at the tumorigenic dose levels (75 and 150 mg/kg/day), all of the preceding key events (if measured at that dose) were observed. For KE1 (altered gene expression specific to CAR activation), the gene pathways in Geter et al. (2014; by Ingenuity Pathway Analysis, IPA) that were altered by phenobarbital in a dose-responsive manner in CD-1 mice included “Cell cycle of chromosomal replication” and “Cell cycle: G2/M DNA damage checkpoint regulation”; these were only significantly altered above a NOTEL (no observed transcriptional effect level) of 15 mg/kg/day (Geter et al., 2014). Examining some specific genes that are part of these cell replication pathways, Ki-67 (a marker of cell proliferation) was increased in a dose-responsive manner at 75 and 150 mg/kg/day on Day 2; this gene signal was back to baseline on Day 7 in male mice. Tsc22 was also differentially expressed only on Day 2, at dose levels ≥15 mg/kg/day; suppression of this gene is a marker of increased cell proliferation and suppressed apoptosis. The CAR marker gene Cyp2b10 was greatly increased in its expression by phenobarbital at ≥15 mg/kg/day, and this metabolizing enzyme signal tends to stay elevated as long as treatment continues with a CAR activating compound (Osimitz and Lake, 2009; Peffer et al., 2007). Other genes related to cell cycle control that were differentially expressed in the profiles of TCPOBOP in mice (Table 4) were Gadd45b, Cdc20 and Cdk1 (Tojima et al., 2012). Comparing the genes related to cell proliferation and cell cycle control with phenobarbital and with TCPOBOP, it is clear that individual genes may be differentially expressed in one species/strain/test compound, but not in exactly the same manner with another. As a possible approach to identify a reliable set of gene expression changes that define a CAR activating compound in mice or rats, a pathway-based approach to characterize suspected CAR activators in rodents has advantages over the reliance on a small number of genes. Oshida et al. (2015a) have developed a CAR biomarker gene expression signature that is statistically significantly enriched for known CAR activators, and is non-significant for model compounds that produce liver effects via alternative mechanisms such as AhR activation or PPARα activation (Oshida et al., 2015b; Oshida et al., 2015c).
The key event of increased cell proliferation (KE2) was assessed in the experiment of Geter et al. (2014), both by BrdU labeling index and based on the incidence of “increased mitotic figures”. These two different approaches gave similar dose-response results, with lesser or equivocal increases at 15 mg/kg/day, and more robust changes at the tumorigenic dose levels of 75 and 150 mg/kg/day.
For KE3 (increases in altered foci), an increased incidence was observed in studies in C57BL/10J mice after 99 weeks of phenobarbital treatment (Table 3) at the tumorigenic dose level of 113 mg/kg/day, but not at the tumor NOEL of 22 mg/kg/day (Jones et al., 2009). Overall, the compiled data displayed in Tables 2 and 3 for phenobarbital demonstrate good dose concordance of the key events with the adverse outcome (AO). They also support a logical temporal relationship, with earlier key events preceding later ones in a manner consistent with the known biology.
Data for metofluthrin (Table 5) provides a similar dose-concordance assessment in male rats, and data for TCPOBOP (Table 4) provides a compact summary of multiple key event measurements in male mice with a very potent mouse CAR activator. Specific aspects of these results are described in the assessment of each Key Event Relationship, where appropriate.

Potential applications:
This AOP outlines a set of key events that have strong empirical data with several different molecules supporting the dose-concordance, temporal relationships and essentiality of the key events to causing the Adverse Outcome. Accordingly, this AOP provides a mechanistic basis for the development of Integrated Approaches to Testing and Assessment (IATA; Tollefsen et al., 2014). More specifically, the good dose concordance between the early key events and the final AO (rodent liver tumors) can support future risk assessments by demonstrating that derived endpoints (e.g. BMDL values or NOAELs) based on critical early key events are well correlated to later, downstream effects. See Geter et al. (2014) for examples of BMDL values of transcriptomic changes as well as early apical key events/associative events in mice treated with phenobarbital.
Another area of potential applications of this AOP is to illustrate the extent of data needed to establish that the AOP is operative for a regulated chemical, and to assess the lack of human relevance of liver tumors that were produced by that chemical. Table 1 illustrates the MIE, KEs, AEs and AO for this AOP, plus some examples of the typical data that can be generated based on today’s (2017) technology to demonstrate these key events and associative events. This listing in Table 1 should not be viewed as an absolute set of requirements, but as a helpful guide. In particular, as technological advances come into common usage and as our understanding of this AOP progress with time, the typical set of studies and collected data will undoubtedly be refined. A more thorough review of current methods and emerging methods for demonstrating a CAR mode of action is available in recent published literature (Peffer et al., 2017 in press).
Strong data are provided that indicate the critical key events have been shown to occur in rats and mice, but not in other mammalian species including hamsters, guinea pigs and humans. As regulatory and scientific acceptance of the lack of human relevance for multiple agents that produce rodent liver tumors via this AOP increases with time, the opportunity to reduce animal use by only assessing a limited, critical set of key events (perhaps via in vitro methods) is a potential future application of the AOP. Such approaches could avoid the need for expensive, large-scale mode of action research studies. Some specific key events that may lend themselves to these alternative approaches are:
- CAR activation assays: possibly via CAR transactivation assays, which primarily are able to detect direct CAR activating ligands for the different species of interest (see Currie et al., 2014; Omiecinski et al., 2011)
- Excluding alternative modes of action: via commercially available PPARα, AhR and similar nuclear receptor transactivation assays across species
- Transcriptomic approaches to demonstrating a CAR signature, and deriving benchmark doses from these endpoints (see Geter et al., 2014; Oshida et al., 2015a; Oshida et al., 2015b; Oshida et al., 2015c)
- Measuring additional key events as an add-on to existing subchronic and chronic rodent studies, by analysis of formalin-fixed paraffin embedded tissues for important markers such as Ki67 (a marker of cell proliferation that can be quantified via immunohistochemistry), or transcriptomic changes in key genes or pathways by use of laser-capture microdissection (LCM) followed by microarray or RT-PCR analysis of gene expression profiles (Coudry et al., 2007; Muskhelishvili et al., 2003).

References:
Andersen, M.E., et al. (2014) Dose-response approaches for nuclear receptor-mediated modes of action for liver carcinogenicity: Results of a workshop. Crit Rev Toxicol, 44(1), 50-63.
Bachowski, S., et al. (1998) Role of oxidative stress in the selective toxicity of dieldrin in the mouse liver. Toxicol Appl Pharmacol, 150(2), 301-9.
Baes, M., Gulick, T., Choi, H. S., Martinoli, M. G., Simha, D., and Moore, D. D. (1994). A new orphan member of the nuclear hormone receptor superfamily that interacts with a subset of retinoic acid response elements. Mol. Cell. Biol. 14, 1544–1551.
Becker, R.A., et al. (2015) The adverse outcome pathway for rodent liver tumor promotion by sustained activation of the aryl hydrocarbon receptor. Regul Toxicol Pharmacol, 73(1), 172-90.
Benet, L.Z.and Shiner, L.B. (1985) Pharmacodynamics: the dynamics of drug absorption, distribution and elimination, in Goodman-Gilman, A., L.S. Goodman, T.W. Ralland F. Murad (eds), The Pharmacological Basis of Therapeutics, 7th edition. New York: MacMillan Publishers.
Bursch, W., et al. (2005) Apoptosis in stages of mouse hepatocarcinogenesis: failure to counterbalance cell proliferation and to account for strain differences in tumor susceptibility. Toxicol Sci, 85(1), 515-29.
Cohen, S.M. (2010) Evaluation of possible carcinogenic risk to humans based on liver tumors in rodent assays: the two-year bioassay is no longer necessary. Toxicol Pathol, 38(3), 487-501.
Corton, J.C., et al. (2014) Mode of action framework analysis for receptor-mediated toxicity: The peroxisome proliferator-activated receptor alpha (PPARalpha) as a case study. Crit Rev Toxicol, 44(1), 1-49.
Coudry, R.A., et al. (2007) Successful application of microarray technology to microdissected formalin-fixed, paraffin-embedded tissue. J Mol Diagn, 9(1), 70-9.
Currie, R.A., et al. (2014) Phenobarbital and propiconazole toxicogenomic profiles in mice show major similarities consistent with the key role that constitutive androstane receptor (CAR) activation plays in their mode of action. Toxicology, 321, 80-8.
de Boer, J.G., et al. (1998) Spontaneous mutation in lacI transgenic mice: a comparison of tissues. Mutagenesis, 13(2), 109-14.
Deguchi, Y., et al. (2009) Mode of action analysis for the synthetic pyrethroid metofluthrin-induced rat liver tumors: evidence for hepatic CYP2B induction and hepatocyte proliferation. Toxicol Sci, 108(1), 69-80.
Diwan, B.A., et al. (1992) Tumor-promoting and hepatocarcinogenic effects of 1,4-bis[2-(3,5-dichloropyridyloxy)]benzene (TCPOBOP) in DBA/2NCr and C57BL/6NCr mice and an apparent promoting effect on nasal cavity tumors but not on hepatocellular tumors in F344/NCr rats initiated with N-nitrosodiethylamine. Carcinogenesis, 13(10), 1893-901.
Diwan, B.A., et al. (1986) Lack of effect of phenobarbital on hepatocellular carcinogenesis initiated by N-nitrosodiethylamine or methylazoxymethanol acetate in male Syrian golden hamsters. Toxicol Appl Pharmacol, 86(2), 298-307.
Elcombe, C.R., et al. (2014) Mode of action and human relevance analysis for nuclear receptor-mediated liver toxicity: A case study with phenobarbital as a model constitutive androstane receptor (CAR) activator. Crit Rev Toxicol, 44(1), 64-82.
Friedman, G.D., et al. (2009) Epidemiologic evaluation of pharmaceuticals with limited evidence of carcinogenicity. Int J Cancer, 125(9), 2173-8.
Geter, D.R., et al. (2014) Dose-response modeling of early molecular and cellular key events in the CAR-mediated hepatocarcinogenesis pathway. Toxicol Sci, 138(2), 425-45.
Gold, L.S., et al. (2005) Supplement to the Carcinogenic Potency Database (CPDB): results of animal bioassays published in the general literature through 1997 and by the National Toxicology Program in 1997-1998. Toxicol Sci, 85(2), 747-808.
Goldsworthy, T.L.and Fransson-Steen, R. (2002) Quantitation of the cancer process in C57BL/6J, B6C3F1 and C3H/HeJ mice. Toxicol Pathol, 30(1), 97-105.
Haschek, W.M.and Rousseaux, C. (1998) Fundamentals of Toxicologic Pathology. San Diego, CA: Academic Press.
Hasmall, S.C.and Roberts, R.A. (1999) The perturbation of apoptosis and mitosis by drugs and xenobiotics. Pharmacol Ther, 82(1), 63-70.
Hino, S., et al. (2002) Cytoplasmic TSC-22 (transforming growth factor-beta-stimulated clone-22) markedly enhances the radiation sensitivity of salivary gland cancer cells. Biochem Biophys Res Commun, 292(4), 957-63.
Hirose, Y., et al. (2009) Comparison of the effects of the synthetic pyrethroid Metofluthrin and phenobarbital on CYP2B form induction and replicative DNA synthesis in cultured rat and human hepatocytes. Toxicology, 258(1), 64-9.
Huang, W., et al. (2005) Xenobiotic stress induces hepatomegaly and liver tumors via the nuclear receptor constitutive androstane receptor. Mol Endocrinol, 19(6), 1646-53.
IARC (2001) Phenobarbital and its sodium salts. Lyon, France: IARC Press, 2001.
Iida, M., et al. (2005) Unique patterns of gene expression changes in liver after treatment of mice for 2 weeks with different known carcinogens and non-carcinogens. Carcinogenesis, 26(3), 689-99.
James, N.H.and Roberts, R.A. (1996) Species differences in response to peroxisome proliferators correlate in vitro with induction of DNA synthesis rather than suppression of apoptosis. Carcinogenesis, 17(8), 1623-32.
Jones, H.B., Orton, T.C.and Lake, B.G. (2009) Effect of chronic phenobarbitone administration on liver tumour formation in the C57BL/10J mouse. Food Chem Toxicol, 47(6), 1333-40.
Klaunig, J.E. (1993) Selective induction of DNA synthesis in mouse preneoplastic and neoplastic hepatic lesions after exposure to phenobarbital. Environ Health Perspect, 101 Suppl 5, 235-9.
Klaunig, J.E., Ruch, R.J.and Weghorst, C.M. (1990) Comparative effects of phenobarbital, DDT, and lindane on mouse hepatocyte gap junctional intercellular communication. Toxicol Appl Pharmacol, 102(3), 553-63.
Kolaja, K.L., et al. (1996a) Subchronic effects of dieldrin and phenobarbital on hepatic DNA synthesis in mice and rats. Fundam Appl Toxicol, 29(2), 219-28.
Kolaja, K.L., et al. (1996b) Dose dependence of phenobarbital promotion of preneoplastic hepatic lesions in F344 rats and B6C3F1 mice: effects on DNA synthesis and apoptosis. Carcinogenesis, 17(5), 947-54.
La Vecchia, C.and Negri, E. (2014) A review of epidemiological data on epilepsy, phenobarbital, and risk of liver cancer. Eur J Cancer Prev, 23(1), 1-7.
Lamminpaa, A., et al. (2002) Cancer incidence among patients using antiepileptic drugs: a long-term follow-up of 28,000 patients. Eur J Clin Pharmacol, 58(2), 137-41.
LeBaron, M.J., et al. (2013) An integrated approach for prospectively investigating a mode-of-action for rodent liver effects. Toxicol Appl Pharmacol, 270(2), 164-73.
LeBaron, M.J. et al. (2014). Characterization of Nuclear Receptor-Mediated Murine Hepatocarcinogenesis of the Herbicide Pronamide and Its Human Relevance. Toxicol Sci 142(1), 74-92.
Liebermann, D.A.and Hoffman, B. (2008) Gadd45 in stress signaling. J Mol Signal, 3, 15.
Liebermann, D.A., et al. (2011) Gadd45 stress sensors in malignancy and leukemia. Crit Rev Oncog, 16(1-2), 129-40.
Martin, P., et al. (2010) Effect of prototypical inducers on ligand activated nuclear receptor regulated drug disposition genes in rodent hepatic and intestinal cells. Acta Pharmacol Sin, 31(1), 51-65.
Meek, M. E., et al., (2014). New developments in the evolution and application of the WHO/IPCS framework on mode of action/species concordance analysis. J Appl Toxicol. 34, 1-18.
Moennikes, O., et al. (2000) Lack of phenobarbital-mediated promotion of hepatocarcinogenesis in connexin32-null mice. Cancer Res, 60(18), 5087-91.
Monro, A. (1993) The paradoxical lack of interspecies correlation between plasma concentrations and chemical carcinogenicity. Regul. Toxicol. Pharmacol. 18, 115-135
Moore, S.R., et al. (1999) Spontaneous mutation frequency and pattern in Big Blue mice fed a vitamin E-supplemented diet. Environ Mol Mutagen, 34(2-3), 195-200.
Muskhelishvili, L., et al. (2003) Evaluation of cell proliferation in rat tissues with BrdU, PCNA, Ki-67(MIB-5) immunohistochemistry and in situ hybridization for histone mRNA. J Histochem Cytochem, 51(12), 1681-8.
Mutoh, S., et al., 2013. Phenobarbital indirectly activates the constitutive active androstane receptor (CAR) by inhibition of epidermal growth factor receptor signaling. Sci Signal. 6, ra31, 1-7.
Nesnow, S., et al. (2009) Discrimination of tumorigenic triazole conazoles from phenobarbital by transcriptional analyses of mouse liver gene expression. Toxicol Sci, 110(1), 68-83.
Olsen, J.H., et al. (1989) Cancer among epileptic patients exposed to anticonvulsant drugs. J Natl Cancer Inst, 81(10), 803-8.
Olsen, J.H., et al. (1995) Antiepileptic treatment and risk for hepatobiliary cancer and malignant lymphoma. Cancer Res, 55(2), 294-7.
Omiecinski, C.J., et al. (2011) Multi-species analyses of direct activators of the constitutive androstane receptor. Toxicol Sci, 123(2), 550-62.
Oshida, K., et al. (2015a) Identification of chemical modulators of the constitutive activated receptor (CAR) in a gene expression compendium. Nucl Recept Signal, 13, e002.
Oshida, K., et al. (2015b) Screening a mouse liver gene expression compendium identifies modulators of the aryl hydrocarbon receptor (AhR). Toxicology, 336, 99-112.
Oshida, K., et al. (2015c) Identification of modulators of the nuclear receptor peroxisome proliferator-activated receptor alpha (PPARalpha) in a mouse liver gene expression compendium. PLoS One, 10(2), e0112655.
Osimitz, T.G.and Lake, B.G. (2009) Mode-of-action analysis for induction of rat liver tumors by pyrethrins: relevance to human cancer risk. Crit Rev Toxicol, 39(6), 501-11.
Ozawa, S., et al. (2011) Altered expression of GADD45 genes during the development of chemical-mediated liver hypertrophy and liver tumor promotion in rats. J Toxicol Sci, 36(5), 613-23.
Parke, D.V.and Ioannides, C. (1990) Role of Cytochrome P-450 in Mouse Liver Tumor Production, Mouse Liver Carcinogenesis: Mechanisms and Species ComparisonsAlan R. Liss, Inc., 215–230.
Parzefall W, Erber E, Sedivy R, Schulte-Hermann R. (1991). Testing for induction of DNA synthesis in human hepatocyte primary cultures by rat liver tumor promoters. Cancer Res, 51, 1143–7.
Peffer, R.C., et al. (2007) Mouse liver effects of cyproconazole, a triazole fungicide: role of the constitutive androstane receptor. Toxicol Sci, 99(1), 315-25.
Peffer, R. C. et al., (2017). Minimum Datasets to Establish a CAR-Mediated Mode of Action for Rodent Liver Tumors: An EU Crop Protection Perspective. Regul. Toxicol. Pharmacol., submitted for publication.
Pereira, M.A. (1993) Comparison in C3H and C3B6F1 mice of the sensitivity to diethylnitrosamine-initiation and phenobarbital-promotion to the extent of cell proliferation. Carcinogenesis, 14(2), 299-302.
Phillips, J.M.and Goodman, J.I. (2008) Identification of genes that may play critical roles in phenobarbital (PB)-induced liver tumorigenesis due to altered DNA methylation. Toxicol Sci, 104(1), 86-99.
Poole, T.M.and Drinkwater, N.R. (1995) Hormonal and genetic interactions in murine hepatocarcinogenesis. Prog Clin Biol Res, 391, 187-94.
Ross, J., et al. (2010) Human constitutive androstane receptor (CAR) and pregnane X receptor (PXR) support the hypertrophic but not the hyperplastic response to the murine nongenotoxic hepatocarcinogens phenobarbital and chlordane in vivo. Toxicol Sci, 116(2), 452-66.
Rossi L, Ravera M, Repetti G, Santi L. (1977). Long-term administration of DDT or phenobarbital-Na in Wistar rats. Int J Cancer, 19, 179–85.
Scheer, N. and Wilson, I. D., (2016). A comparison between genetically humanized and chimeric liver humanized mouse models for studies in drug metabolism and toxicity. Drug Discov Today. 21, 250-63.
Schulte-Hermann, R., et al. (1990) DNA synthesis, apoptosis, and phenotypic expression as determinants of growth of altered foci in rat liver during phenobarbital promotion. Cancer Res, 50(16), 5127-35.
Selby, J.V., Friedman, G.D.and Fireman, B.H. (1989) Screening prescription drugs for possible carcinogenicity: eleven to fifteen years of follow-up. Cancer Res, 49(20), 5736-47.
Shizu, R., et al. (2013) Xenobiotic-induced hepatocyte proliferation associated with constitutive active/androstane receptor (CAR) or peroxisome proliferator-activated receptor alpha (PPARalpha) is enhanced by pregnane X receptor (PXR) activation in mice. PLoS One, 8(4), e61802.
Stanley, L.A., et al. (2006) PXR and CAR: nuclear receptors which play a pivotal role in drug disposition and chemical toxicity. Drug Metab Rev, 38(3), 515-97.
Stenbäck et al. (1986), J. Natl. Cancer Inst. 75, 327-333
Sueyoshi, T., and Negishi, M. (2001). Phenobarbital response elements of cytochrome p450 genes and nuclear receptors. Annu. Rev. Pharmacol. Toxicol. 41, 123–143.
Tamura, K., et al. (2015) Involvement of constitutive androstane receptor in liver hypertrophy and liver tumor development induced by triazole fungicides. Food Chem Toxicol, 78, 86-95.
Tamura, K., et al. (2013) Dose-response involvement of constitutive androstane receptor in mouse liver hypertrophy induced by triazole fungicides. Toxicol Lett, 221(1), 47-56.
Tanaka, T., Mori, H. and Williams, G. (1987). Enhancement of dimethylnitrosamine-initiated hepatocarcinogenesis in hamsters by subsequent administration of carbon tetrachloride but not phenobarbital or p,p′-dichlorodiphenyltrichloroethane. Carcinogenesis. 8 (9): 1171-1178
Thatcher, N.J.and Caldwell, J. (1994) Origins of hepatomegaly produced by dexamethasone (DEX), pregnenolone 16 alpha-carbonitrile (PCN) and phenobarbitone (PB) in female Sprague-Dawley rats. Biochem Soc Trans, 22(2), 132S.
Timsit, Y.E.and Negishi, M. (2007) CAR and PXR: the xenobiotic-sensing receptors. Steroids, 72(3), 231-46.
Tojima, H., et al. (2012) Ligand dependent hepatic gene expression profiles of nuclear receptors CAR and PXR. Toxicol Lett, 212(3), 288-97.
Tollefsen, K.E., et al. (2014) Applying Adverse Outcome Pathways (AOPs) to support Integrated Approaches to Testing and Assessment (IATA). Regul Toxicol Pharmacol, 70(3), 629-40.
Wei, P., et al. (2000) The nuclear receptor CAR mediates specific xenobiotic induction of drug metabolism. Nature, 407(6806), 920-3.
White, S.J., McLean, A.E.and Howland, C. (1979) Anticonvulsant drugs and cancer. A cohort study in patients with severe epilepsy. Lancet, 2(8140), 458-61.
Whysner, J., Ross, P.M.and Williams, G.M. (1996) Phenobarbital mechanistic data and risk assessment: enzyme induction, enhanced cell proliferation, and tumor promotion. Pharmacol Ther, 71(1-2), 153-91.
Willson, T.M.and Kliewer, S.A. (2002) PXR, CAR and drug metabolism. Nat Rev Drug Discov, 1(4), 259-66.
Yamada, T., et al. (2009) Case study: an evaluation of the human relevance of the synthetic pyrethroid metofluthrin-induced liver tumors in rats based on mode of action. Toxicol Sci, 108(1), 59-68.
Yamada T, Okuda Y, Kushida M, Sumida K, Takeuchi H, Nagahori H, Fukuda T, Lake BG, Cohen SM, Kawamura S. (2014). Human hepatocytes support the hypertrophic but not the hyperplastic response to the murine nongenotoxic hepatocarcinogen sodium phenobarbital in an in vivo study using a chimeric mouse with humanized liver. Toxicol Sci. 142(1):137-57.
Yamada, T., Kikumoto, H., Lake, B. and Kawamura, S. (2015). Lack of effect of metofluthrin and sodium phenobarbital on replicative DNA synthesis and Ki-67 mRNA expression in cultured human hepatocytes. Toxicol. Res. 4, 901-913.
Yamamoto, K., Murae, M.and Yasuda, M. (1991) RGD-containing peptides inhibit experimental peritoneal seeding of human ovarian cancer cells. Nihon Sanka Fujinka Gakkai Zasshi, 43(12), 1687-92.
Yamamoto, Y., et al. (2004) The orphan nuclear receptor constitutive active/androstane receptor is essential for liver tumor promotion by phenobarbital in mice. Cancer Res, 64(20), 7197-200.